A human gene variant entry

## Variations
mutations; OmimVar: 603060

## Networks
Cytoskeleton in neurons (nt06541)

## Diseases
Spastic ataxia (H01351)

Name of this variant: KIF1C mutation
KEGG variant 10749v1, Homo sapiens
Type: Loss of function
Gene: KIF1C  kinesin-like protein KIF1C

## References
Dor T et al. KIF1C mutations in two families with hereditary spastic paraparesis and cerebellar dysfunction. J Med Genet 51:137-42 (2014) PMID:24319291
